# PSG9
Organism: Homo sapiens
Protein name: Pregnancy-specific beta-1-glycoprotein 9

Receptors in cell-cell communication lists:
1. DSCAM (Cell adhesion molecule DSCAM): listed by Cellinker (via LIANA), ICELLNET v2, LIANA consensus, NicheNet v2; Cell adhesion; PMID 32822567
2. AXL (Tyrosine-protein kinase receptor UFO): listed by Cellinker (via LIANA), LIANA consensus, NicheNet v2
3. DCC (Netrin receptor DCC): listed by Cellinker (via LIANA), LIANA consensus, NicheNet v2
4. FGFR4 (Fibroblast growth factor receptor 4): listed by Cellinker (via LIANA), NicheNet v2